pyocin-S2
KEGG ortholog K29181
Symbol: pys2
